Pathway figure: Characterization of Two Streptomyces Enzymes That Convert Ferulic Acid to Vanillin
Paper: Characterization of Two Streptomyces Enzymes That Convert Ferulic Acid to Vanillin. Wenwen Yang, et al. PLoS One. 2013;8(6):e67339. PMC3696112, F3

Caption: The compound in square bracket is not detected directly.
